Silychristin
KEGG compound C08717

Properties
- Formula: C25H22O10
- Exact mass: 482.1213
- Mol weight: 482.43

Classification
- Lipids > PK  Polyketides > PK12 Flavonoids > PK1214 Flavanones
- Phytochemical compounds > Flavonoids > Flavonoids > Dihyroflavonols

Cross-references
- CAS: 33889-69-9
- PubChem: 10910
- ChEBI: 9143
- LIPIDMAPS: LMPK12140717
- KNApSAcK: C00001004
- J-GLOBAL: J913.169H
